# Folate Receptor (FR)
Organism: Homo sapiens
Source: TCDB, family

Members (3):
FOLR1, IZUMO1R, RTBDN